Curated chemical-gene interactions, Comparative Toxicogenomics Database
Organism: Oryctolagus cuniculus

Interactions in context:
- the compound inhibits the reaction [[cupric chloride co-treated with Homocysteine] results in increased expression of PDE5A protein] (PMID 18097500)

Compound: Allopurinol (MeSH D000493)
